EC 1.8.3.7: formylglycine-generating enzyme (BRENDA) (part 2 of 2)
Reaction: a [sulfatase]-L-cysteine + O2 + 2 a thiol = a [sulfatase]-3-oxo-L-alanine + hydrogen sulfide + a disulfide + H2O

Subunits:
- x * 32000, SDS-PAGE; Homo sapiens [Mariappan 2005]
- x * 38000, secreted enzyme, SDS-PAGE; Homo sapiens [Schlotawa 2008]
- x * 41000, SDS-PAGE; Homo sapiens [Schlotawa 2013]
- x * 41000, full-length enzyme, SDS-PAGE; Homo sapiens [Schlotawa 2008]
- x * 42000, SDS-PAGE; Homo sapiens [Gande 2008]
- x * 44237, calculated from amino acid sequence; Klebsiella pneumoniae [Grove 2008]

pH optimum:
- 10-10.7; Bos taurus [Fey 2001]

pH range:
- 7-11; Bos taurus [Fey 2001]

Temperature optimum:
- 37 °C; Bos taurus [Fey 2001]

Thermal stability:
- 43 °C (inactivation above); Bos taurus [Fey 2001]

Crystal structure:
- 1.04 A structure of the enzyme in complex with copper and a cysteine-containing peptide substrate (Abz-ATTPLCGPSRASILSGR); Thermomonospora curvata [Miarzlou 2019]
- in complex with bromide and iodide ions, using 20-25% (w/v) PEG 4000, 0.1 M Tris-HCl pH 8.0-9.0, 0.2-0.3 M CaCl2; Homo sapiens [Roeser 2007]
- in complex with in complex with either Ag+ or Cd2+; Thermomonospora curvata [Meury 2017]
- using 20-25% (w/v) PEG 4000/0.1 M Tris-HCl, pH 8.0-9.0, 0.2-0.3 M CaCl2; Homo sapiens [Roeser 2006]
- vapor diffusion method, using 100 mM Tris, 2.4 M ammonium formate, 0.3% (w/v) beta-octylglucoside, 3.2% (v/v) 2-butanol, pH 8.0; Streptomyces coelicolor [Carlson 2008b]
- X-ray crystal structure of Cu-bound enzyme at a resolution of 2.2 A; Streptomyces coelicolor [Appel 2019]

Cloning:
- expressed in COS-7 cells; Homo sapiens [Takakusaki 2005]
- expressed in Escherichia coli; Streptomyces coelicolor [Holder 2015]
- expressed in Escherichia coli BL21(DE3) cells; Klebsiella pneumoniae, Mycobacterium tuberculosis, Streptomyces coelicolor [Grove 2008, Carlson 2008b]
- expressed in Hi5 cells; Homo sapiens [Holder 2015]
- expressed in Sf9 cells and High Five cells; Homo sapiens [Peng 2015]
- expression in Escherichia coli; Thermomonospora curvata [Miarzlou 2019]

Purification:
- amylose resin column chromatography; Streptomyces coelicolor [Carlson 2008b]
- HisTrap column chromatography; Mycobacterium tuberculosis [Carlson 2008b]
- HisTrap column chromatography and Superdex 200 gel filtration; Homo sapiens [Peng 2015]
- HisTrap column chromatography, and Superdex 200 gel filtration; Homo sapiens [Schlotawa 2013]
- HisTrap Excel resin column chromatography and Sephadex G-25 gel filtration; Homo sapiens [Holder 2015]
- MonoQ column chromatography; Homo sapiens [Schlotawa 2008]
- Ni-NTA column chromatography and Sephadex G-25 gel filtration; Streptomyces coelicolor [Holder 2015]
- Ni-NTA column chromatography, Talon metal affinity resin column chromatography, and Sephadex G-25 gel filtration; Klebsiella pneumoniae [Grove 2008]

Application:
- biotechnology (bioconjugation chemistry, formylglycine-generating enzymes catalyze the site-specific oxidation of a cysteine residue to the aldehyde-containing amino acid Ca-formylglycine (FGly). This noncanonical residue can be generated within any desired target protein and can subsequently be used for bioorthogonal conjugation reactions); Mycobacterium tuberculosis [Krueger 2018]
- biotechnology (site-specific bioconjugation. Formylglycine-generating enzymes allow to posttranslationally introduce the amino acid Calpha-formylglycine (FGly) into recombinant proteins, starting from cysteine or serine residues within distinct consensus motifs); Mycobacterium tuberculosis, Homo sapiens [Krueger 2019]
- biotechnology (site-specific conjugation strategy for dual antibody-drug conjugates using aerobic formylglycine-generating enzymes); Mycobacterium tuberculosis, Streptomyces coelicolor, Homo sapiens [Boschanski 2021]
- biotechnology (the enzyme is an enabling biotechnology tool due to the robust utility of the aldehyde product as a bioconjugation handle in recombinant proteins); Streptomyces coelicolor [Appel 2019]
- medicine (coexpression of formylglycine-generating enzyme is essential for gene therapy of metachromatic leukodystrophy); Homo sapiens [Takakusaki 2005]

Names used:
- AtsB; Klebsiella pneumoniae [Grove 2008]
- C-alpha-formylglycine-generating enzyme 1; Homo sapiens [Dierks 2003b]
- Calpha-formylglycine-generating enzyme; Homo sapiens [Mariappan 2005, Dickmanns 2005]
- FGE; Homo sapiens, Mycolicibacterium smegmatis, Thermomonospora curvata, Mycobacterium tuberculosis, Streptomyces coelicolor, Klebsiella pneumoniae [Dierks 2005a, Knop 2015, Knop M.; Dang 2017, Carlson 2008a, Roeser 2007, Meury 2017, Grove 2008, Dierks 2005b, Knop 2017a, Knop 2017b, Bojarova 2008, Schlotawa 2013, Gande 2008, Peng 2015, Takakusaki 2005, Schlotawa 2008, Mariappan 2005, Dickmanns 2005, Mariappan 2008a, Carlson 2008b, Mariappan 2008b, Ennemann 2013, Holder 2015, Meshach Paul 2017, Roeser 2006]
- FGE; further papers [Krueger 2018, Boschanski 2021, Krueger 2019, Miarzlou 2019, Appel 2019]
- FGly-generating enzyme; Homo sapiens [Peng 2015]
- formylglycine generating enzyme; Homo sapiens, Thermomonospora curvata [Schlotawa 2013, Miarzlou 2019]
- sulfatase-modifying factor 1; Homo sapiens, Streptomyces coelicolor [Holder 2015]
- SUMF1; Bos taurus, Homo sapiens, Streptomyces coelicolor [Dierks 2003a, Dierks 2003b, Bojarova 2008, Schlotawa 2013, Gande 2008, Schlotawa 2008, Mariappan 2005, Ennemann 2013, Holder 2015]

Temperature Stability Minimum [掳C]:
- 43 (mutant enzyme C187A/C231A/C284S/C298A, stable up to); Thermomonospora curvata [Knop 2015]
- 51 (wild-type enzyme, stable up to); Thermomonospora curvata [Knop 2015]

References:
[Dierks 2003a] Dierks, T.; Schmidt, B.; Borissenko, L.V; Peng, J.; Preusser, A.; Mariappan, M.; von Figura, K. Multiple sulfatase deficiency is caused by mutations in the gene encoding the human C(alpha)-formylglycine generating enzyme (2003), Cell, 113, 435-44.
[Dierks 2003b] Dierks, T.; Schmidt, B.; Borissenko, L.V; Peng, J.; Preusser, A.; Mariappan, M.; von Figura, K. Multiple sulfatase deficiency is caused by mutations in the gene encoding the human C(alpha)-formylglycine generating enzyme (2003), Cell, 113, 435-444.
[Dierks 2005a] Dierks, T.; Dickmanns, A.; Preusser-Kunze, A.; Schmidt, B.; Mariappan. M.; von Figura, K.; Ficner, R.; Rudolph, M.G. Molecular Basis or Multiple Sulfatase Deficiency and Mechanism for Formylglycine Generation of the Human Formylglycine-Generating Enzyme (2005), Cell, 121, 541-552.
[Knop 2015] Knop, M.; Engi, P.; Lemnaru, R.; Seebeck, F.P. In Vitro Reconstitution of Formylglycine-Generating Enzymes Requires Copper(I) (2015), ChemBioChem, 16, 2147-2150.
[Knop M.; Dang 2017] Knop M.; Dang, T.Q.; Jeschke, G.; Seebeck, F.P. Copper is a Cofactor of the Formylglycine-Generating Enzyme (2017), ChemBioChem, 18, 161-165.
[Carlson 2008a] Carlson, B.L.; Ballister, E.R.; Skordalakes, E.; King, D.S.; Breidenbac,h M.A.; Gilmore, S.A.; Berger, J.M.; Bertozzi, C.R. Function and structure of a prokaryotic formylglycine-generating enzyme (2008), J. Biol. Chem., 283, 20117-20125.
[Fey 2001] Fey, J.; Balleininger, M.; Borissenko, L.V.; Schmidt, B.; von Figura, K.; Dierks, T. Characterization of posttranslational formylglycine formation by luminal components of the endoplasmic reticulum (2001), J. Biol.Chem., 276, 47021-47028.
[Roeser 2007] Roeser, D.; Schmidt, B.; Preusser-Kunze, A.; Rudolph, M.G. Probing the oxygen-binding site of the human formylglycine-generating enzyme using halide ions (2007), Acta Crystallogr. Sect. D, 63, 621-627 .
[Meury 2017] Meury, M.; Knop, M.; Seebeck, F.P. Structural basis for copper-oxygen mediated C-H bond activation by the formylglycine-generating enzyme (2017), Angew. Chem. Int. Ed. Engl., 56, 8115-8119 .
[Grove 2008] Grove, T.L.; Lee, K.H.; St Clair, J.; Krebs, C.; Booker, S.J. In vitro characterization of AtsB, a radical SAM formylglycine-generating enzyme that contains three [4Fe-4S] clusters (2008), Biochemistry, 47, 7523-7538 .
[Dierks 2005b] Dierks, T.; Dickmanns, A.; Preusser-Kunze, A.; Schmidt, B.; Mariappan, M.; von Figura, K.; Ficner, R.; Rudolph, M.G. Molecular basis for multiple sulfatase deficiency and mechanism for formylglycine generation of the human formylglycine-generating enzyme (2005), Cell, 121, 541-552 .
[Knop 2017a] Knop, M.; Dang, T.Q.; Jeschke, G.; Seebeck, F.P. Copper is a cofactor of the formylglycine-generating enzyme (2017), ChemBioChem, 18, 161-165 .
[Knop 2017b] Knop, M.; Lemnaru, R.; Seebeck, F.P. Mutation of conserved residues increases in vitro activity of the formylglycine-generating enzyme (2017), ChemBioChem, 18, 1755-1761 .
[Bojarova 2008] Bojarova, P.; Williams, S. Sulfotransferases, sulfatases and formylglycine-generating enzymes a sulfation fascination (2008), Curr. Opin. Chem. Biol., 12, 573-581 .
[Schlotawa 2013] Schlotawa, L.; Radhakrishnan, K.; Baumgartner, M.; Schmid, R.; Schmidt, B.; Dierks, T.; Gaertner, J. Rapid degradation of an active formylglycine generating enzyme variant leads to a late infantile severe form of multiple sulfatase deficiency (2013), Eur. J. Hum. Genet., 21, 1020-1023 .
[Gande 2008] Gande, S.L.; Mariappan, M.; Schmidt, B.; Pringle, T.H.; von Figura, K.; Dierks, T. Paralog of the formylglycine-generating enzyme - retention in the endoplasmic reticulum by canonical and noncanonical signals (2008), FEBS J., 275, 1118-1130 .
[Peng 2015] Peng, J.; Alam, S.; Radhakrishnan, K.; Mariappan, M.; Rudolph, M.G.; May, C.; Dierks, T.; von Figura, K.; Schmidt, B. Eukaryotic formylglycine-generating enzyme catalyses a monooxygenase type of reaction (2015), FEBS J., 282, 3262-3274 .
[Takakusaki 2005] Takakusaki, Y.; Hisayasu, S.; Hirai, Y.; Shimada, T. Coexpression of formylglycine-generating enzyme is essential for synthesis and secretion of functional arylsulfatase A in a mouse model of metachromatic leukodystrophy (2005), Hum. Gene Ther., 16, 929-936 .
[Schlotawa 2008] Schlotawa, L.; Steinfeld, R.; von Figura, K.; Dierks, T.; Gaertner, J. Molecular analysis of SUMF1 mutations stability and residual activity of mutant formylglycine-generating enzyme determine disease severity in multiple sulfatase deficiency (2008), Hum. Mutat., 29, 205 .
[Mariappan 2005] Mariappan, M.; Preusser-Kunze, A.; Balleininger, M.; Eiselt, N.; Schmidt, B.; Gande, S.L.; Wenzel, D.; Dierks, T.; von Figura, K. Expression, localization, structural, and functional characterization of pFGE, the paralog of the Calpha-formylglycine-generating enzyme (2005), J. Biol. Chem., 280, 15173-15179 .
[Dickmanns 2005] Dickmanns, A.; Schmidt, B.; Rudolph, M.G.; Mariappan, M.; Dierks, T.; von Figura, K.; Ficner, R. Crystal structure of human pFGE, the paralog of the Calpha-formylglycine-generating enzyme (2005), J. Biol. Chem., 280, 15180-15187 .
[Mariappan 2008a] Mariappan, M.; Gande, S.L.; Radhakrishnan, K.; Schmidt, B.; Dierks, T.; von Figura, K. The non-catalytic N-terminal extension of formylglycine-generating enzyme is required for its biological activity and retention in the endoplasmic reticulum (2008), J. Biol. Chem., 283, 11556-11564 .
[Carlson 2008b] Carlson, B.L.; Ballister, E.R.; Skordalakes, E.; King, D.S.; Breidenbach, M.A.; Gilmore, S.A.; Berger, J.M.; Bertozzi, C.R. Function and structure of a prokaryotic formylglycine-generating enzyme (2008), J. Biol. Chem., 283, 20117-20125 .
[Mariappan 2008b] Mariappan, M.; Radhakrishnan, K.; Dierks, T.; Schmidt, B.; von Figura, K. ERp44 mediates a thiol-independent retention of formylglycine-generating enzyme in the endoplasmic reticulum (2008), J. Biol. Chem., 283, 6375-6383 .
[Ennemann 2013] Ennemann, E.C.; Radhakrishnan, K.; Mariappan, M.; Wachs, M.; Pringle, T.H.; Schmidt, B.; Dierks, T. Proprotein convertases process and thereby inactivate formylglycine-generating enzyme (2013), J. Biol. Chem., 288, 5828-5839 .
[Holder 2015] Holder, P.G.; Jones, L.C.; Drake, P.M.; Barfield, R.M.; Banas, S.; de Hart, G.W.; Baker, J.; Rabuka, D. Reconstitution of formylglycine-generating enzyme with copper(II) for aldehyde tag conversion (2015), J. Biol. Chem., 290, 15730-15745 .
[Meshach Paul 2017] Meshach Paul, D.; Chadah, T.; Senthilkumar, B.; Sethumadhavan, R.; Rajasekaran, R. Structural distortions due to missense mutations in human formylglycine-generating enzyme leading to multiple sulfatase deficiency (2017), J. Biomol. Struct. Dyn., 36, 3575-3585.
[Roeser 2006] Roeser, D.; Preusser-Kunze, A.; Schmidt, B.; Gasow, K.; Wittmann, J.G.; Dierks, T.; von Figura, K.; Rudolph, M.G. A general binding mechanism for all human sulfatases by the formylglycine-generating enzyme (2006), Proc. Natl. Acad. Sci. USA, 103, 81-86 .
[Krueger 2018] Krueger, T.; Weiland, S.; Falck, G.; Gerlach, M.; Boschanski, M.; Alam, S.; Mueller, K.M.; Dierks, T.; Sewald, N. Two-fold bioorthogonal derivatization by different formylglycine-generating enzymes (2018), Angew. Chem. Int. Ed. Engl., 57, 7245-7249 .
[Boschanski 2021] Boschanski, M.; Krueger, T.; Karsten, L.; Falck, G.; Alam, S.; Gerlach, M.; Mueller, B.; Mueller, K.M.; Sewald, N.; Dierks, T. Site-specific conjugation strategy for dual antibody-drug conjugates using aerobic formylglycine-generating enzymes (2021), Bioconjug. Chem., 32, 1167-1174 .
[Krueger 2019] Krueger, T.; Dierks, T.; Sewald, N. Formylglycine-generating enzymes for site-specific bioconjugation (2019), Biol. Chem., 400, 289-297 .
[Miarzlou 2019] Miarzlou, D.A.; Leisinger, F.; Joss, D.; Haeussinger, D.; Seebeck, F.P. Structure of formylglycine-generating enzyme in complex with copper and a substrate reveals an acidic pocket for binding and activation of molecular oxygen (2019), Chem. Sci., 10, 7049-7058 .
[Appel 2019] Appel, M.J.; Meier, K.K.; Lafrance-Vanasse, J.; Lim, H.; Tsai, C.L.; Hedman, B.; Hodgson, K.O.; Tainer, J.A.; Solomon, E.I.; Bertozzi, C.R. Formylglycine-generating enzyme binds substrate directly at a mononuclear Cu(I) center to initiate O2 activation (2019), Proc. Natl. Acad. Sci. USA, 116, 5370-5375 .